Ortholog: 3-methylfumaryl-CoA hydratase
KEGG ortholog K09709
Symbol: meh
EC: 4.2.1.153

## Reactions catalysed
  3-Methylfumaryl-CoA + H2O <=> (3S)-Citramalyl-CoA (R09282)

## Pathways
  Carbon fixation pathways in prokaryotes (map00720)
  Metabolic pathways (map01100)
  Microbial metabolism in diverse environments (map01120)
  Carbon metabolism (map01200)

## Modules
  3-Hydroxypropionate bi-cycle (M00376)

## Functional classification
  Enzymes > 4. Lyases > 4.2  Carbon-oxygen lyases > 4.2.1  Hydro-lyases > 4.2.1.153  3-methylfumaryl-CoA hydratase

## Cross-references
  COG: COG3777

## References
  Zarzycki J et al. Identifying the missing steps of the autotrophic 3-hydroxypropionate CO2 fixation cycle in Chloroflexus aurantiacus. Proc Natl Acad Sci U S A 106:21317-22 (2009) doi:10.1073/pnas.0908356106
